Candidate Homo sapiens genes, from OCR of the figure and alias matching: CTNNB1, SMAD4, APC, ACF, MSH2, MLH1, PMS2

Caption: . The genetic paradigm of colorectal cancer. The genetic changes that accompany the stepwise transformation of normal colonic mucosal tissues to carcinoma are depicted in the model. Both mutational inactivation of tumor suppressor genes (light shaded) and activation of oncogenes (dark shaded) are involved. The sequence of gene mutations in the APC pathway is shown on the top and those in the mismatch repair pathway is shown in the bottom. ACF—aberrant crypt foci; APC— adenomatous polyposis coli; COX-2—cyclooxygenase-2.
Paper: Molecular Genetics of Colorectal Cancer: An Overview. Irfan M. Hisamuddin, et al. Curr Colorectal Cancer Rep. ;2(2):53-59. PMC2597811, F1
Pathway figure: Molecular Genetics of Colorectal Cancer: An Overview
